Organism: Klebsiella variicola (strain 342) (Klebsiella pneumoniae)

Member: Cobalt transport protein CbiN, gene cbiN (KPK_0929), UniProt B5XUV2
  Location: Cell inner membrane; Multi-pass membrane protein
  Function: Part of the energy-coupling factor (ECF) transporter complex CbiMNOQ involved in cobalt import.
  Evidence for the pathway: by sequence model
Member: Cobyric acid synthase, gene cobQ (KPK_0932), UniProt B5XUV5
  Function: Catalyzes amidations at positions B, D, E, and G on adenosylcobyrinic A,C-diamide. NH(2) groups are provided by glutamine, and one molecule of ATP is hydrogenolyzed for each amidation.
  Evidence for the pathway: by sequence model

Sub-pathway: cob(II)yrinate a,c-diamide from sirohydrochlorin (anaerobic route)
Step 6 of 10: Cobalt-precorrin-5B C(1)-methyltransferase, gene cbiD (KPK_0919), UniProt B5XUU2, EC 2.1.1.195
  Co-precorrin-5B + S-adenosyl-L-methionine = Co-precorrin-6A + S-adenosyl-L-homocysteine [RHEA:26285]
  Function: Catalyzes the methylation of C-1 in cobalt-precorrin-5B to form cobalt-precorrin-6A.
  Evidence for the pathway: by sequence model

Sub-pathway: adenosylcobalamin from cob(II)yrinate a,c-diamide
Step 7 of 7: Adenosylcobinamide-GDP ribazoletransferase, gene cobS (KPK_1723), UniProt B5XPI1, EC 2.7.8.26
  alpha-ribazole + adenosylcob(III)inamide-GDP = adenosylcob(III)alamin + GMP + H(+) [RHEA:16049]
  alpha-ribazole 5'-phosphate + adenosylcob(III)inamide-GDP = adenosylcob(III)alamin 5'-phosphate + GMP + H(+) [RHEA:23560]
  Cofactors: Mg(2+)
  Location: Cell inner membrane; Multi-pass membrane protein
  Function: Joins adenosylcobinamide-GDP and alpha-ribazole to generate adenosylcobalamin (Ado-cobalamin). Also synthesizes adenosylcobalamin 5'-phosphate from adenosylcobinamide-GDP and alpha-ribazole 5'-phosphate.
  Evidence for the pathway: by sequence model

Pathway: adenosylcobalamin biosynthesis (cofactor biosynthesis) in Klebsiella variicola (strain 342) (Klebsiella pneumoniae).
